Organism: Homo sapiens
EC: 1.-.-.-; 1.14.-.-

## Function
Bifunctional enzyme which acts as both a sphingolipid delta(4)-desaturase and a sphingolipid C4-hydroxylase

## Reactions catalysed
Dihydroceramide => Ceramide (d18:1/12:0)
Dihydroceramide => Ceramide (d18:1/18:0)

Enzyme or complex: Sphingolipid delta(4)-desaturase/C4-hydroxylase DES2 (DEGS2, UniProt Q6QHC5)